bisphenol A (part 25 of 39)
Homo sapiens, Comparative Toxicogenomics Database, MeSH C006780

- [bisphenol A co-treated with Fulvestrant] results in increased methylation of LINC02731 gene (PMID 31601247)
- [bisphenol A co-treated with Fulvestrant] results in increased methylation of LINC02740 gene (PMID 31601247)
- [bisphenol A co-treated with Fulvestrant] results in decreased methylation of LINC02882 gene (PMID 31601247)
- [bisphenol A co-treated with Fulvestrant] results in increased methylation of LINC03122 gene (PMID 31601247)
- [bisphenol A co-treated with Fulvestrant] results in increased methylation of LINC-ROR gene (PMID 31601247)
- [bisphenol A co-treated with Fulvestrant] results in decreased methylation of LIPN gene (PMID 31601247)
- [bisphenol A co-treated with Fulvestrant] results in decreased methylation of LMBR1L gene (PMID 31601247)
- [bisphenol A co-treated with Fulvestrant] results in decreased methylation of LMF1 gene (PMID 31601247)
- [bisphenol A co-treated with Fulvestrant] results in increased methylation of LMNTD2 gene (PMID 31601247)
- [bisphenol A co-treated with Fulvestrant] results in increased methylation of LMO7 gene (PMID 31601247)
- [bisphenol A co-treated with Fulvestrant] affects the methylation of LMX1A gene (PMID 31601247)
- [bisphenol A co-treated with Fulvestrant] affects the methylation of LONP2 gene (PMID 31601247)
- [bisphenol A co-treated with Fulvestrant] affects the methylation of LONRF2 gene (PMID 31601247)
- [bisphenol A co-treated with Fulvestrant] affects the methylation of LOXHD1 gene (PMID 31601247)
- [bisphenol A co-treated with Fulvestrant] results in increased methylation of LPAL2 gene (PMID 31601247)
- [bisphenol A co-treated with Fulvestrant] results in decreased methylation of LPGAT1 gene (PMID 31601247)
- [bisphenol A co-treated with Fulvestrant] results in increased methylation of LPIN3 gene (PMID 31601247)
- [bisphenol A co-treated with bisphenol F co-treated with bisphenol S] results in increased expression of LPL mRNA (PMID 35736896)
- [bisphenol A co-treated with bisphenol F co-treated with bisphenol S] results in increased expression of LPL protein (PMID 35736896)
- [bisphenol A co-treated with Fulvestrant] affects the methylation of LPL gene (PMID 31601247)
- [bisphenol A results in decreased expression of LPL mRNA] which affects the abundance of Triglycerides (PMID 22662114)
- [bisphenol A co-treated with Fulvestrant] results in increased methylation of LRCH1 gene (PMID 31601247)
- [bisphenol A co-treated with Fulvestrant] results in increased methylation of LRFN1 gene (PMID 31601247)
- [bisphenol A co-treated with Fulvestrant] results in increased methylation of LRFN5 gene (PMID 31601247)
- [bisphenol A co-treated with Fulvestrant] results in increased methylation of LRIG1 gene (PMID 31601247)
- [bisphenol A co-treated with Fulvestrant] results in decreased methylation of LRMDA gene (PMID 31601247)
- [bisphenol A co-treated with Fulvestrant] results in increased methylation of LRP1 gene (PMID 31601247)
- [bisphenol A co-treated with Fulvestrant] results in increased methylation of LRRC1 gene (PMID 31601247)
- [bisphenol A co-treated with Fulvestrant] results in decreased methylation of LRRC10B gene (PMID 31601247)
- [bisphenol A co-treated with Fulvestrant] results in increased methylation of LRRC2 gene (PMID 31601247)
- [bisphenol A co-treated with Fulvestrant] results in decreased methylation of LRRC27 gene (PMID 31601247)
- [bisphenol A co-treated with Fulvestrant] affects the methylation of LRRC31 gene (PMID 31601247)
- [bisphenol A co-treated with Fulvestrant] results in increased methylation of LRRC34 gene (PMID 31601247)
- [bisphenol A co-treated with Fulvestrant] results in increased methylation of LRRC49 gene (PMID 31601247)
- [bisphenol A co-treated with Fulvestrant] results in decreased methylation of LRRC52-AS1 gene (PMID 31601247)
- [bisphenol A co-treated with Fulvestrant] results in decreased methylation of LRRC7 gene (PMID 31601247)
- [bisphenol A co-treated with Fulvestrant] results in increased methylation of LRRC73 gene (PMID 31601247)
- [bisphenol A co-treated with Fulvestrant] results in decreased methylation of LRRC8D gene (PMID 31601247)
- [bisphenol A co-treated with Fulvestrant] results in decreased methylation of LRRFIP1 gene (PMID 31601247)
- [bisphenol A co-treated with Fulvestrant] results in increased methylation of LRRFIP2 gene (PMID 31601247)
- [ginger extract results in increased abundance of Oils, Volatile] inhibits the reaction [bisphenol A results in decreased expression of LRRFIP2 protein] (PMID 33376534)
- [bisphenol A co-treated with Fulvestrant] results in increased methylation of LRRK1 gene (PMID 31601247)
- [bisphenol A co-treated with Fulvestrant] results in increased methylation of LRRTM4 gene (PMID 31601247)
- [bisphenol A co-treated with Fulvestrant] results in decreased methylation of LSAMP gene (PMID 31601247)
- [Phenolsulfonphthalein deficiency co-treated with bisphenol A] results in increased expression of LSG1 protein (PMID 31629898)
- [bisphenol A co-treated with Fulvestrant] results in increased methylation of LSM2 gene (PMID 31601247)
- [bisphenol A co-treated with Fulvestrant] results in decreased methylation of LSM6 gene (PMID 31601247)
- [bisphenol A co-treated with Fulvestrant] affects the methylation of LTBP4 gene (PMID 31601247)
- [bisphenol A co-treated with Fulvestrant] results in decreased methylation of LTBR gene (PMID 31601247)
- [bisphenol A co-treated with Fulvestrant] results in decreased methylation of LTF gene (PMID 31601247)
- [bisphenol A co-treated with Fulvestrant] results in decreased methylation of LTN1 gene (PMID 31601247)
- [bisphenol A co-treated with Fulvestrant] results in increased methylation of LTV1 gene (PMID 31601247)
- [bisphenol A co-treated with Fulvestrant] results in increased methylation of LUC7L gene (PMID 31601247)
- [ginger extract results in increased abundance of Oils, Volatile] inhibits the reaction [bisphenol A results in increased expression of LUC7L protein] (PMID 33376534)
- [bisphenol A co-treated with Fulvestrant] results in increased methylation of LUZP1 gene (PMID 31601247)
- [ginger extract results in increased abundance of Oils, Volatile] inhibits the reaction [bisphenol A results in decreased expression of LY6K protein] (PMID 33376534)
- bisphenol A binds to [TLR4 protein binds to LY96 protein] (PMID 33706241)
- [bisphenol A co-treated with Fulvestrant] results in decreased methylation of LY96 gene (PMID 31601247)
- [bisphenol A co-treated with Fulvestrant] results in decreased methylation of LYPD6 gene (PMID 31601247)
- [bisphenol A co-treated with Fulvestrant] results in increased methylation of LYPD6B gene (PMID 31601247)
- [bisphenol A co-treated with Fulvestrant] results in increased methylation of LYSET gene (PMID 31601247)
- [bisphenol A co-treated with Fulvestrant] results in increased methylation of LYST gene (PMID 31601247)
- [bisphenol A co-treated with Fulvestrant] affects the methylation of MACF1 gene (PMID 31601247)
- [bisphenol A co-treated with Fulvestrant] results in increased methylation of MACO1 gene (PMID 31601247)
- [bisphenol A co-treated with Fulvestrant] affects the methylation of MACROD2 gene (PMID 31601247)
- [bisphenol A co-treated with Fulvestrant] results in increased methylation of MACROH2A2 gene (PMID 31601247)
- [bisphenol A co-treated with Fulvestrant] affects the methylation of MAD1L1 gene (PMID 31601247)
- [bisphenol A co-treated with Fulvestrant] results in increased methylation of MAF gene (PMID 31601247)
- [[ginger extract results in increased abundance of Oils, Volatile] which co-treated with bisphenol A] affects the expression of MAFG protein (PMID 33376534)
- [bisphenol A co-treated with Fulvestrant] results in decreased methylation of MAGEF1 gene (PMID 31601247)
- [bisphenol A co-treated with Fulvestrant] results in decreased methylation of MAGI2 gene (PMID 31601247)
- [bisphenol A co-treated with Fulvestrant] results in increased methylation of MAJIN gene (PMID 31601247)
- bisphenol A results in increased expression of and results in increased methylation of MALAT1 mRNA (PMID 38354435)
- [bisphenol A co-treated with Fulvestrant] results in decreased methylation of MAMDC2 gene (PMID 31601247)
- [bisphenol A co-treated with Fulvestrant] affects the methylation of MAML3 gene (PMID 31601247)
- [bisphenol A co-treated with Fulvestrant] results in increased methylation of MAN1C1 gene (PMID 31601247)
- [bisphenol A co-treated with Fulvestrant] results in decreased methylation of MAN2C1 gene (PMID 31601247)
- [bisphenol A co-treated with Fulvestrant] results in increased methylation of MAOA gene (PMID 31601247)
- [bisphenol A co-treated with Fulvestrant] affects the methylation of MAOB gene (PMID 31601247)
- 3-methyladenine inhibits the reaction [bisphenol A results in increased lipidation of and results in increased localization of MAP1LC3B protein] (PMID 38103660)
- 3-methyladenine inhibits the reaction [bisphenol A results in increased lipidation of MAP1LC3B protein] (PMID 38326183)
- [bisphenol A co-treated with 3-methyladenine] results in increased lipidation of MAP1LC3B protein (PMID 34281243)
- [bisphenol A co-treated with Sirolimus] results in increased lipidation of MAP1LC3B protein (PMID 34281243)
- bisphenol A results in increased expression of and results in increased lipidation of MAP1LC3B protein (PMID 34281243)
- bisphenol A results in increased lipidation of and results in increased localization of MAP1LC3B protein (PMID 38103660)
- Chloroquine promotes the reaction [bisphenol A results in increased lipidation of MAP1LC3B protein] (PMID 38326183)
- WWTR1 protein affects the reaction [bisphenol A results in increased lipidation of MAP1LC3B protein] (PMID 38326183)
- WWTR1 protein inhibits the reaction [bisphenol A results in increased lipidation of and results in increased localization of MAP1LC3B protein] (PMID 38103660)
- YAP1 protein affects the reaction [bisphenol A results in increased lipidation of MAP1LC3B protein] (PMID 38326183)
- YAP1 protein inhibits the reaction [bisphenol A results in increased lipidation of and results in increased localization of MAP1LC3B protein] (PMID 38103660)
- 2-(2-amino-3-methoxyphenyl)-4H-1-benzopyran-4-one inhibits the reaction [bisphenol A results in increased expression of MAP1LC3B2 mRNA] (PMID 34439521)
- 3-(4-methylphenylsulfonyl)-2-propenenitrile inhibits the reaction [bisphenol A results in increased expression of MAP1LC3B2 mRNA] (PMID 34439521)
- Acetylcysteine inhibits the reaction [bisphenol A results in increased expression of MAP1LC3B2 mRNA] (PMID 34439521)
- astaxanthine inhibits the reaction [bisphenol A results in increased expression of MAP1LC3B2 mRNA] (PMID 34439521)
- [bisphenol A co-treated with Fulvestrant] results in increased methylation of MAP2K2 gene (PMID 31601247)
- [bisphenol A co-treated with Fulvestrant] results in decreased methylation of MAP2K6 gene (PMID 31601247)
- [bisphenol A co-treated with Fulvestrant] results in decreased methylation of MAP3K2 gene (PMID 31601247)
- 1,2-bis(2-aminophenoxy)ethane N,N,N',N'-tetraacetic acid acetoxymethyl ester inhibits the reaction [bisphenol A results in increased phosphorylation of MAP3K5 protein] (PMID 33039870)
- Acetylcysteine inhibits the reaction [bisphenol A results in increased phosphorylation of MAP3K5 protein] (PMID 33039870)
- [bisphenol A co-treated with Fulvestrant] results in increased methylation of MAP4K2 gene (PMID 31601247)
- [bisphenol A co-treated with Fulvestrant] results in increased methylation of MAP4K3-DT gene (PMID 31601247)
- [bisphenol A co-treated with Fulvestrant] affects the methylation of MAP4K4 gene (PMID 31601247)
- [bisphenol A co-treated with Fulvestrant] results in increased methylation of MAP6D1 gene (PMID 31601247)
- 1,3-bis(4-hydroxyphenyl)-4-methyl-5-(4-(2-piperidinylethoxy)phenol)-1H-pyrazole inhibits the reaction [bisphenol A results in increased phosphorylation of MAPK1 protein] (PMID 29192164)
- 2-(2-amino-3-methoxyphenyl)-4H-1-benzopyran-4-one inhibits the reaction [bisphenol A results in increased phosphorylation of MAPK1 protein] (PMID 18544561, 20875696, 22552965)
- 2-chloro-5-nitrobenzanilide inhibits the reaction [bisphenol A results in increased phosphorylation of MAPK1 protein] (PMID 31075703)
- 4-(6-bromo-1,3-benzodioxol-5-yl)-3a,4,5,9b-3H-cyclopenta(c)quinoline inhibits the reaction [bisphenol A results in increased phosphorylation of MAPK1 protein] (PMID 25312822, 28736254, 29192164)
- Acetylcysteine inhibits the reaction [bisphenol A results in increased phosphorylation of MAPK1 protein] (PMID 34439521)
- astaxanthine inhibits the reaction [bisphenol A results in increased phosphorylation of MAPK1 protein] (PMID 34439521)
- bicalutamide inhibits the reaction [bisphenol A results in increased phosphorylation of MAPK1 protein] (PMID 29383186)
- [bisphenol A co-treated with Dibutyl Phthalate] results in decreased phosphorylation of MAPK1 protein (PMID 26133781)
- [bisphenol A co-treated with Diethylhexyl Phthalate] results in decreased phosphorylation of MAPK1 protein (PMID 26133781)
- [bisphenol A co-treated with mono-(2-ethylhexyl)phthalate] results in increased phosphorylation of MAPK1 protein (PMID 34910997)
- bisphenol A results in increased phosphorylation of and results in increased activity of MAPK1 protein (PMID 34329126)
- Fulvestrant inhibits the reaction [[bisphenol A co-treated with Dibutyl Phthalate] results in decreased phosphorylation of MAPK1 protein] (PMID 26133781)
- Fulvestrant inhibits the reaction [[bisphenol A co-treated with Diethylhexyl Phthalate] results in decreased phosphorylation of MAPK1 protein] (PMID 26133781)
- Fulvestrant inhibits the reaction [bisphenol A results in decreased phosphorylation of MAPK1 protein] (PMID 26133781)
- Fulvestrant inhibits the reaction [bisphenol A results in increased phosphorylation of MAPK1 protein] (PMID 28736254, 29383186)
- Fulvestrant inhibits the reaction [[Tetradecanoylphorbol Acetate co-treated with bisphenol A] results in increased phosphorylation of MAPK1 protein] (PMID 25128825)
- Gefitinib inhibits the reaction [bisphenol A results in increased phosphorylation of MAPK1 protein] (PMID 29383186)
- Melatonin inhibits the reaction [bisphenol A results in increased phosphorylation of MAPK1 protein] (PMID 29330934)
- Phytochemicals inhibits the reaction [bisphenol A results in increased phosphorylation of MAPK1 protein] (PMID 18246544)
- RTKI cpd inhibits the reaction [bisphenol A results in increased phosphorylation of MAPK1 protein] (PMID 20875696, 22552965, 25312822)
- [Tetradecanoylphorbol Acetate co-treated with bisphenol A] results in increased phosphorylation of MAPK1 protein (PMID 25128825)
- U 0126 inhibits the reaction [bisphenol A results in increased phosphorylation of MAPK1 protein] (PMID 28736254, 31075703, 34270681)
- [bisphenol A co-treated with Fulvestrant] affects the methylation of MAPK10 gene (PMID 31601247)
- [bisphenol A co-treated with Fulvestrant] results in increased methylation of MAPK14 gene (PMID 31601247)
- [bisphenol A co-treated with Fulvestrant] results in decreased methylation of MAPK1IP1L gene (PMID 31601247)
- 1,3-bis(4-hydroxyphenyl)-4-methyl-5-(4-(2-piperidinylethoxy)phenol)-1H-pyrazole inhibits the reaction [bisphenol A results in increased phosphorylation of MAPK3 protein] (PMID 29192164)
- 2-(2-amino-3-methoxyphenyl)-4H-1-benzopyran-4-one inhibits the reaction [bisphenol A results in increased phosphorylation of MAPK3 protein] (PMID 18544561, 20875696, 22552965)
- 2-chloro-5-nitrobenzanilide inhibits the reaction [bisphenol A results in increased phosphorylation of MAPK3 protein] (PMID 31075703)
- 4-(6-bromo-1,3-benzodioxol-5-yl)-3a,4,5,9b-3H-cyclopenta(c)quinoline inhibits the reaction [bisphenol A results in increased phosphorylation of MAPK3 protein] (PMID 25312822, 28736254, 29192164)
- Acetylcysteine inhibits the reaction [bisphenol A results in increased phosphorylation of MAPK3 protein] (PMID 34439521)
- astaxanthine inhibits the reaction [bisphenol A results in increased phosphorylation of MAPK3 protein] (PMID 34439521)
- bicalutamide inhibits the reaction [bisphenol A results in increased phosphorylation of MAPK3 protein] (PMID 29383186)
- [bisphenol A co-treated with Dibutyl Phthalate] results in decreased phosphorylation of MAPK3 protein (PMID 26133781)
- [bisphenol A co-treated with Diethylhexyl Phthalate] results in decreased phosphorylation of MAPK3 protein (PMID 26133781)
- [bisphenol A co-treated with mono-(2-ethylhexyl)phthalate] results in increased phosphorylation of MAPK3 protein (PMID 34910997)
- bisphenol A results in increased phosphorylation of and results in increased activity of MAPK3 protein (PMID 34329126)
- Fulvestrant inhibits the reaction [[bisphenol A co-treated with Dibutyl Phthalate] results in decreased phosphorylation of MAPK3 protein] (PMID 26133781)
- Fulvestrant inhibits the reaction [[bisphenol A co-treated with Diethylhexyl Phthalate] results in decreased phosphorylation of MAPK3 protein] (PMID 26133781)
- Fulvestrant inhibits the reaction [bisphenol A results in decreased phosphorylation of MAPK3 protein] (PMID 26133781)
- Fulvestrant inhibits the reaction [bisphenol A results in increased phosphorylation of MAPK3 protein] (PMID 28736254, 29383186)
- Fulvestrant inhibits the reaction [[Tetradecanoylphorbol Acetate co-treated with bisphenol A] results in increased phosphorylation of MAPK3 protein] (PMID 25128825)
- Gefitinib inhibits the reaction [bisphenol A results in increased phosphorylation of MAPK3 protein] (PMID 29383186)
- Melatonin inhibits the reaction [bisphenol A results in increased phosphorylation of MAPK3 protein] (PMID 29330934)
- Phytochemicals inhibits the reaction [bisphenol A results in increased phosphorylation of MAPK3 protein] (PMID 18246544)
- RTKI cpd inhibits the reaction [bisphenol A results in increased phosphorylation of MAPK3 protein] (PMID 20875696, 22552965, 25312822)
- [Tetradecanoylphorbol Acetate co-treated with bisphenol A] results in increased phosphorylation of MAPK3 protein (PMID 25128825)
- U 0126 inhibits the reaction [bisphenol A results in increased phosphorylation of MAPK3 protein] (PMID 28736254, 31075703, 34270681)
- [bisphenol A co-treated with Fulvestrant] results in decreased methylation of MAPK4 gene (PMID 31601247)
- 1,2-bis(2-aminophenoxy)ethane N,N,N',N'-tetraacetic acid acetoxymethyl ester inhibits the reaction [bisphenol A results in increased phosphorylation of MAPK8 protein] (PMID 33039870)
- Acetylcysteine inhibits the reaction [bisphenol A results in increased phosphorylation of MAPK8 protein] (PMID 33039870)
- pyrazolanthrone inhibits the reaction [bisphenol A results in increased phosphorylation of MAPK8 protein] (PMID 38372072)
- selonsertib inhibits the reaction [bisphenol A results in increased phosphorylation of MAPK8 protein] (PMID 33039870)
- [bisphenol A co-treated with Fulvestrant] results in increased methylation of MAPRE3 gene (PMID 31601247)
- [bisphenol A co-treated with Fulvestrant] results in increased methylation of MAST3 gene (PMID 31601247)
- [bisphenol A co-treated with Fulvestrant] results in decreased methylation of MATN1 gene (PMID 31601247)
- [[ginger extract results in increased abundance of Oils, Volatile] which co-treated with bisphenol A] affects the expression of MAVS protein (PMID 33376534)
- [bisphenol A co-treated with Fulvestrant] affects the methylation of MBNL1 gene (PMID 31601247)
- [bisphenol A co-treated with Fulvestrant] results in decreased methylation of MBNL2 gene (PMID 31601247)
- [bisphenol A co-treated with Fulvestrant] results in decreased methylation of MBNL3 gene (PMID 31601247)
- [bisphenol A co-treated with Fulvestrant] results in decreased methylation of MBOAT2 gene (PMID 31601247)
- [bisphenol A co-treated with Fulvestrant] results in increased methylation of MBOAT7 gene (PMID 31601247)
- [bisphenol A co-treated with Fulvestrant] results in decreased methylation of MC4R gene (PMID 31601247)
- [bisphenol A co-treated with Fulvestrant] results in decreased methylation of MCF2L gene (PMID 31601247)
- [bisphenol A co-treated with Fulvestrant] results in decreased methylation of MCHR1 gene (PMID 31601247)
- [naringenin co-treated with bisphenol A] results in increased expression of MCL1 mRNA (PMID 36235125)
- [naringenin metabolite co-treated with bisphenol A] results in increased expression of MCL1 mRNA (PMID 36235125)
- [bisphenol A co-treated with Fulvestrant] results in increased methylation of MCM2 gene (PMID 31601247)
- [bisphenol A co-treated with Fulvestrant] results in decreased methylation of MCTP2 gene (PMID 31601247)
- [bisphenol A co-treated with Fulvestrant] results in decreased methylation of MDGA1 gene (PMID 31601247)
- [bisphenol A co-treated with Fulvestrant] results in decreased methylation of MDM1 gene (PMID 31601247)
- Curcumin inhibits the reaction [bisphenol A results in increased phosphorylation of MDM2 protein] (PMID 24831732)
- [naringenin co-treated with bisphenol A] results in increased expression of MDM2 mRNA (PMID 36235125)
- [naringenin metabolite co-treated with bisphenol A] results in increased expression of MDM2 mRNA (PMID 36235125)
- [bisphenol A co-treated with Fulvestrant] results in decreased methylation of MDM4 gene (PMID 31601247)
- [naringenin co-treated with bisphenol A] results in increased expression of MDM4 mRNA (PMID 36235125)
- [naringenin metabolite co-treated with bisphenol A] results in increased expression of MDM4 mRNA (PMID 36235125)
- [[ginger extract results in increased abundance of Oils, Volatile] which co-treated with bisphenol A] affects the expression of ME3 protein (PMID 33376534)
- [[ginger extract results in increased abundance of Oils, Volatile] which co-treated with bisphenol A] affects the expression of MEAF6 protein (PMID 33376534)
- bisphenol A promotes the reaction [MECP2 protein binds to SLC12A5 promoter] (PMID 23440186)
- bisphenol A promotes the reaction [MED1 protein binds to and results in increased activity of NR1I2 protein] (PMID 22214767)
- [[ginger extract results in increased abundance of Oils, Volatile] which co-treated with bisphenol A] affects the expression of MED21 protein (PMID 33376534)
- [bisphenol A co-treated with Fulvestrant] results in decreased methylation of MED24 gene (PMID 31601247)
- [[ginger extract results in increased abundance of Oils, Volatile] which co-treated with bisphenol A] affects the expression of MED28 protein (PMID 33376534)
- [bisphenol A co-treated with Fulvestrant] results in increased methylation of MED9 gene (PMID 31601247)
- [bisphenol A co-treated with Fulvestrant] results in decreased methylation of MEG3 gene (PMID 31601247)
- [bisphenol A co-treated with Fulvestrant] results in increased methylation of MEG9 gene (PMID 31601247)
- [bisphenol A co-treated with Fulvestrant] results in increased methylation of MEGF10 gene (PMID 31601247)
- [bisphenol A co-treated with Fulvestrant] results in increased methylation of MEGF6 gene (PMID 31601247)
- [bisphenol A co-treated with Fulvestrant] results in decreased methylation of MEIS1 gene (PMID 31601247)
- [bisphenol A co-treated with Fulvestrant] results in increased methylation of MEIS2 gene (PMID 31601247)
- [bisphenol A co-treated with Fulvestrant] results in increased methylation of MEP1A gene (PMID 31601247)
- [bisphenol A co-treated with Fulvestrant] results in decreased methylation of MEST gene (PMID 31601247)
- [bisphenol A co-treated with Fulvestrant] results in decreased methylation of METTL24 gene (PMID 31601247)
- [bisphenol A co-treated with Fulvestrant] results in decreased methylation of METTL9 gene (PMID 31601247)
- Melatonin inhibits the reaction [bisphenol A results in increased expression of MFF protein] (PMID 36549428)
- [bisphenol A co-treated with Fulvestrant] results in increased methylation of MFF-DT gene (PMID 31601247)
- Melatonin inhibits the reaction [bisphenol A results in decreased expression of MFN1 protein] (PMID 36549428)
- [bisphenol A co-treated with Fulvestrant] affects the methylation of MGAT1 gene (PMID 31601247)
- [[ginger extract results in increased abundance of Oils, Volatile] which co-treated with bisphenol A] affects the expression of MGAT1 protein (PMID 33376534)
- [bisphenol A co-treated with Fulvestrant] results in decreased methylation of MGAT4C gene (PMID 31601247)
- [bisphenol A co-treated with Fulvestrant] results in increased methylation of MGMT gene (PMID 31601247)
- [bisphenol A co-treated with Fulvestrant] results in increased methylation of MICAL2 gene (PMID 31601247)
- [bisphenol A co-treated with Fulvestrant] results in decreased methylation of MICAL3 gene (PMID 31601247)
- [bisphenol A co-treated with Fulvestrant] results in increased methylation of MICALL1 gene (PMID 31601247)
- [bisphenol A co-treated with Fulvestrant] results in increased methylation of MICB gene (PMID 31601247)
- [[ginger extract results in increased abundance of Oils, Volatile] which co-treated with bisphenol A] affects the expression of MICOS10 protein (PMID 33376534)
- [bisphenol A co-treated with Fulvestrant] results in decreased methylation of MIER2 gene (PMID 31601247)
- [ginger extract results in increased abundance of Oils, Volatile] inhibits the reaction [bisphenol A results in increased expression of MIF protein] (PMID 33376534)
- [bisphenol A co-treated with Fulvestrant] results in decreased methylation of MIP gene (PMID 31601247)
- [bisphenol A co-treated with Fulvestrant] affects the methylation of MIR100HG gene (PMID 31601247)
- MIR107 mRNA promotes the reaction [bisphenol A results in decreased expression of SUFU mRNA] (PMID 28238728)
- [bisphenol A co-treated with Fulvestrant] results in increased methylation of MIR1185-2 gene (PMID 31601247)
- [bisphenol A co-treated with Fulvestrant] results in decreased methylation of MIR1297 gene (PMID 31601247)
- [bisphenol A co-treated with Fulvestrant] results in decreased methylation of MIR134 gene (PMID 31601247)
- [bisphenol A co-treated with Fulvestrant] results in decreased methylation of MIR137 gene (PMID 31601247)
- MIR149 mRNA inhibits the reaction [bisphenol A results in decreased expression of TP53 mRNA] (PMID 28238728)
- [bisphenol A co-treated with Fulvestrant] results in decreased methylation of MIR17HG gene (PMID 31601247)
- [bisphenol A co-treated with Fulvestrant] results in decreased methylation of MIR186 gene (PMID 31601247)
- [bisphenol A co-treated with Fulvestrant] results in increased methylation of MIR1915HG gene (PMID 31601247)
- MIR192 mRNA inhibits the reaction [bisphenol A results in increased expression of SCD1 mRNA] (PMID 28483554)
- MIR192 mRNA inhibits the reaction [bisphenol A results in increased expression of SREBF1 mRNA] (PMID 28483554)
- MIR192 mRNA inhibits the reaction [bisphenol A results in increased expression of SREBF1 protein] (PMID 28483554)
- Curcumin inhibits the reaction [bisphenol A results in increased expression of MIR19A mRNA] (PMID 24831732)
- bisphenol A affects the expression of and affects the secretion of MIR200A mRNA (PMID 33419253)
- bisphenol A results in increased expression of and affects the secretion of MIR200B mRNA (PMID 33419253)
- bisphenol A results in increased expression of and affects the secretion of MIR200C mRNA (PMID 33419253)
- naringenin inhibits the reaction [bisphenol A results in increased expression of MIR200C mRNA] (PMID 36235125)
- naringenin metabolite inhibits the reaction [bisphenol A results in increased expression of MIR200C mRNA] (PMID 36235125)
- 4-(6-bromo-1,3-benzodioxol-5-yl)-3a,4,5,9b-3H-cyclopenta(c)quinoline inhibits the reaction [bisphenol A results in increased expression of MIR21 mRNA] (PMID 37610061)
- XPO5 protein affects the reaction [bisphenol A results in increased expression of MIR21 mRNA] (PMID 37610061)
- [bisphenol A co-treated with Fulvestrant] results in decreased methylation of MIR2114 gene (PMID 31601247)
- bisphenol A promotes the reaction [Selenium deficiency results in decreased expression of MIR26A1 protein] (PMID 37422542)
- [bisphenol A results in decreased expression of MIR27B] which results in increased expression of PPARG mRNA (PMID 30690568)
- [bisphenol A co-treated with Fulvestrant] results in decreased methylation of MIR3155A gene (PMID 31601247)
- [bisphenol A co-treated with Fulvestrant] results in increased methylation of MIR345 gene (PMID 31601247)
- [bisphenol A co-treated with Fulvestrant] results in increased methylation of MIR3610 gene (PMID 31601247)
- [bisphenol A co-treated with Fulvestrant] results in decreased methylation of MIR3692 gene (PMID 31601247)
- [bisphenol A co-treated with Fulvestrant] results in increased methylation of MIR4514 gene (PMID 31601247)
- [bisphenol A co-treated with Fulvestrant] results in decreased methylation of MIR4687 gene (PMID 31601247)
- [bisphenol A co-treated with Fulvestrant] results in decreased methylation of MIR4726 gene (PMID 31601247)
- [bisphenol A co-treated with Fulvestrant] results in decreased methylation of MIR495 gene (PMID 31601247)
- [bisphenol A co-treated with Fulvestrant] results in decreased methylation of MIR548AN gene (PMID 31601247)
- [bisphenol A co-treated with Fulvestrant] results in increased methylation of MIR548F1 gene (PMID 31601247)
- [bisphenol A co-treated with Fulvestrant] results in decreased methylation of MIR548H3 gene (PMID 31601247)
